Caption: Hypothetical illustration showing the development of endotoxin tolerance in a target cell mediated by miRNA packaged within the EVs. EVs carrying miRNAs (and other contents) are released from the original placental trophoblasts upon exposure to initial LPS dose as seen in . The released EVs travel to the target cells where they are selectively internalized by different mechanisms as shown. Microvesicles are internalized into the cytoplasm by fusing with the cell membrane while exosomes are internalized into vesicular bodies, lipid rafts on cell surface or by directly binding with specific cell surface receptors (). The target cell in this scenario can represent a distant cell (exposed to first dose of LPS) or the original trophoblast cell (exposed to a second dose of LPS). We hypothesize that the miRNAs within the EVs are released into the cytoplasm and enter the nucleus thereby negatively regulating the inflammatory pathway at multiple levels (including direct inhibition of TLR4, downregulating mRNA translation of TLR and negative feedback for NF-κB mediated TLR4 pathway). Upon exposure to a second dose of LPS, the original tolerized cell generates an attenuated inflammatory response (since it has high levels of anti-inflammatory miRNAs as a result form the first LPS exposure).
Paper: MicroRNA-Mediated Control of Inflammation and Tolerance in Pregnancy. Ranjith Kamity, et al. Front Immunol. 2019;10:718. PMC6460512, F2
Pathway figure: Hypothetical illustration showing the development of endotoxin tolerance in a target cell mediated by miRNA packaged within the EVs
